Target: hsa-miR-361-3p
Organism: Homo sapiens
Identifier: MIMAT0004682

Regulation collected from pathway and interaction resources:
- BCL6 (B-cell lymphoma 6 protein) represses transcription of hsa-miR-361-3p [TransmiR; PMID 23166356]
- GATA1 (Erythroid transcription factor) induces transcription of hsa-miR-361-3p [TransmiR; PMID 23420868]
- HIF1A (Hypoxia-inducible factor 1-alpha) represses transcription of hsa-miR-361-3p [TransmiR; PMID 23128854]
- SSTR2 (Somatostatin receptor type 2) regulates transcription of hsa-miR-361-3p [TransmiR; PMID 23128854]